MNXR167502: reaction in the MetaNetX namespace

Reaction: a 1,2-diacyl-sn-glycero-3-phospho-L-serine (MNXM1108038) [side 1] = a 1,2-diacyl-sn-glycero-3-phospho-L-serine (MNXM1108038) [side 2]
Mass and charge balanced. Transport between compartments.
Compounds:
- a 1,2-diacyl-sn-glycero-3-phospho-L-serine (MNXM1108038; chebi:57262), C8H11NO10P*2, charge -1, SMILES [*]C(=O)OC[C@H](COP(=O)([O-])OC[C@H]([NH3+])C(=O)[O-])OC([*])=O

The same reaction in each source database:
- Rhea 38663: a 1,2-diacyl-sn-glycero-3-phospho-L-serine(in) = a 1,2-diacyl-sn-glycero-3-phospho-L-serine(out)
